MNXR132022: reaction in the MetaNetX namespace

Reaction: pool (MNXM162314) = Caspase-3 (MNXM162939)
Not balanced or not checked.
Compounds:
- pool (MNXM162314; sabiorkM:26534)
- Caspase-3 (MNXM162939; sabiorkM:28790)

The same reaction in each source database:
- SABIO-RK 13407: pool = Caspase-3
